References for The Integral Membrane Carbonic Anhydrase XI (CA9) Family (TC 8.A.164)

Xu, J., S. Zhu, L. Xu, X. Liu, W. Ding, Q. Wang, Y. Chen, and H. Deng. (2020). Silencing Promotes Mitochondrial Biogenesis, Increases Putrescine Toxicity and Decreases Cell Motility to Suppress ccRCC Progression. Int J Mol Sci 21:.